Ibogaine
Homo sapiens, Comparative Toxicogenomics Database, MeSH D007050

Ibogaine results in decreased activity of protein:
- KCNH2, SCN5A (PMID 23707769)

Ibogaine results in increased expression of protein:
- SLC6A3 (PMID 27555326)

Interactions in context:
- SEC24D protein results in increased susceptibility to Ibogaine (PMID 27555326)
- Ibogaine inhibits the reaction [SLC6A3 protein mutant form results in decreased import of Dopamine] (PMID 27555326)
- Ibogaine promotes the reaction [SLC6A3 protein results in increased import of Dopamine] (PMID 27555326)

Effects on cell and tissue processes:
- Ibogaine results in increased positive regulation of protein localization to cell surface, in HEK293 Cells (PMID 27555326)
- [[Ibogaine results in increased positive regulation of protein localization to cell surface] which affects the localization of SLC6A3 protein mutant form] which results in increased import of Dopamine, in HEK293 Cells (PMID 27555326)
- [[Ibogaine results in increased positive regulation of protein localization to cell surface] which affects the localization of SLC6A3 protein] which results in increased import of Dopamine, in HEK293 Cells (PMID 27555326)
- [Ibogaine results in increased positive regulation of protein localization to cell surface] which results in increased transport of and affects the localization of SLC6A3 protein, in HEK293 Cells (PMID 27555326)
- [Ibogaine results in increased positive regulation of protein localization to cell surface] which results in increased transport of and affects the localization of SLC6A3 protein mutant form, in HEK293 Cells (PMID 27555326)
- SEC24D protein promotes the reaction [Ibogaine results in increased positive regulation of protein localization to cell surface], in HEK293 Cells (PMID 27555326)
- SEC24D protein promotes the reaction [[Ibogaine results in increased positive regulation of protein localization to cell surface] which results in increased transport of and affects the localization of SLC6A3 protein mutant form], in HEK293 Cells (PMID 27555326)
- Brefeldin A inhibits the reaction [Ibogaine results in increased positive regulation of protein maturation], in HEK293 Cells (PMID 27555326)
- Brefeldin A inhibits the reaction [[Ibogaine results in increased positive regulation of protein maturation] which affects the N-linked glycosylation of and results in increased transport of SLC6A3 protein mutant form], in HEK293 Cells (PMID 27555326)
- Ibogaine results in increased positive regulation of protein maturation, in HEK293 Cells (PMID 27555326)
- [Ibogaine results in increased positive regulation of protein maturation] which affects the N-linked glycosylation of SLC6A3 protein, in HEK293 Cells (PMID 27555326)
- [Ibogaine results in increased positive regulation of protein maturation] which affects the N-linked glycosylation of SLC6A3 protein mutant form, in HEK293 Cells (PMID 27555326)
- SEC24D protein promotes the reaction [Ibogaine results in increased positive regulation of protein maturation], in HEK293 Cells (PMID 27555326)
- SEC24D protein promotes the reaction [[Ibogaine results in increased positive regulation of protein maturation] which affects the N-linked glycosylation of SLC6A3 protein mutant form], in HEK293 Cells (PMID 27555326)
